Regulon: GalR regulon
Organism: Lactobacillus rhamnosus GG
Source: RegPrecise 3
Regulator type: Transcription factor
Regulation mode: repressor
Size: 5 genes in 1 operons
Method: comparative genomics reconstruction; positions are relative to the first gene's start codon
Biological process: Galactosides utilization; Galactose utilization
Effector: Galactose
Regulator family: LacI
Regulator locus tag: LGG_00656
Regulog: GalR - Lactobacillaceae

Regulated operons:
- galK-galE-galT-galR-galM. Site: TTAATTTTAGTAAAATAAA at -78 (score 5.9). Genes: galK (LGG_00653): Galactokinase (EC 2.7.1.6); galE (LGG_00654): UDP-glucose 4-epimerase (EC 5.1.3.2); galT (LGG_00655): Galactose-1-phosphate uridylyltransferase (EC 2.7.7.10); galR (LGG_00656): Galactose utilization transcriptional regulator GalR, LacI family; galM (LGG_00657): Aldose 1-epimerase (EC 5.1.3.3).
